Regulon: Glycine regulon
Species: Mesorhizobium loti MAFF303099
Database: RegPrecise 3
Biological process: Glycine metabolism
Effector: Glycine
Regulator family: RF00504
Regulog: Glycine - Rhizobiales
Regulator type: RNA regulatory element
Size: 4 genes in 2 operons
Method: comparative genomics reconstruction; positions are relative to the first gene's start codon

Regulated operons:
Operon dadA
  Element: GGGAGAGATCGGCTA... at -217 (score 45.8); CCGAACGATCTGGAG... at -143 (score 49.7)
  dadA (mlr9201): D-amino acid dehydrogenase small subunit (EC 1.4.99.1)
Operon gcvT-gcvH-gcvP
  Element: ACCTGTTTGCGGGAG... at -235 (score 61.3); AAAGACACTCTGGAA... at -151 (score 48.9)
  gcvT (mlr0883): Aminomethyltransferase (glycine cleavage system T protein) (EC 2.1.2.10)
  gcvH (mlr0884): Glycine cleavage system H protein
  gcvP (mlr0885): Glycine dehydrogenase [decarboxylating] (glycine cleavage system P1 protein) (EC 1.4.4.2) / Glycine dehydrogenase [decarboxylating] (glycine cleavage system P2 protein) (EC 1.4.4.2)
